MNXR172936: nitronate monooxygenase

Reaction: 2 nitrite (MNXM107) + 2 H(+) (MNXM1) + 2 acetaldehyde (MNXM75) = 2 nitroethane (MNXM1364198) + O2 (MNXM735438)
Mass and charge balanced.
Compounds:
- nitrite (MNXM107; chebi:16301), NO2, charge -1, SMILES O=N[O-]
- H(+) (MNXM1; mnx:PROTON), H, charge 1, SMILES [H+]
- acetaldehyde (MNXM75; chebi:15343), C2H4O, charge 0, SMILES CC=O
- nitroethane (MNXM1364198; chebi:16268), C2H5NO2, charge 0, SMILES CC[N+](=O)[O-]
- O2 (MNXM735438; chebi:15379), O2, charge 0, SMILES O=O
EC numbers: 1.13.12.16 (nitronate monooxygenase)

The same reaction in each source database:
- SABIO-RK 15165: 0.5 O2 + Nitroethane = Acetaldehyde + Nitrite
